Organism: Bos taurus
Type: enzyme
General function: Involved in ARF GTPase activator activity
Specific function: GTPase-activating protein (GAP) for ADP ribosylation factor 1 (ARF1). Implicated in coatomer-mediated protein transport between the Golgi complex and the endoplasmic reticulum. Hydrolysis of ARF1-bound GTP may lead to dissociation of coatomer from Golgi-derived membranes to allow fusion with target membranes (By similarity).

Associated metabolites
Zinc

Protein: ADP-ribosylation factor GTPase-activating protein 2 (gene ARFGAP2, UniProt A1L520, BMDBP02492)